Compound: Eschscholtzidine
KEGG compound C09426
Also called: (5S)-5,6,11,12-Tetrahydro-8,9-dimethoxy-14-methyl-benzo[5,6]cycloocta[1,2-f]-1,3-benzodioxol-5,11-imine

## Properties
- Formula: C20H21NO4
- Exact mass: 339.1471
- Mol weight: 339.38

## Cross-references
- CAS: 6451-67-8
- PubChem: 11617
- ChEBI: 4850
- KNApSAcK: C00001855
- J-GLOBAL: J742.861H
